Cellular processes

Organism: Oryza sativa
Source: Plant Reactome R-OSA-2894886; GO: cellular process (GO:0009987)

Contains the pathways:
- DNA replication: activation of the pre-replicative complex
- Intracellular transport: COPII (Coat Protein 2) mediated vesicle transport
- Protein metabolism: translation
- Cell cycle

Participating genes (sub-pathways included) (410): 60SP0, CDC6, CDKA-1, CDKA-2, CDKD-1, CYCD2-1, CYCD3-2, CYCD4-1, CYCD4-2, CYCH1-1, E2Fe, FEN1A, Helicase, KRP1, KRP2, KRP3, KRP4, KRP5, KRP6, LOC4325052, LOC4330068, LOC4330674, LOC4331059, LOC4331062, LOC4331236, LOC4331489, LOC4331648, LOC4333679, LOC4334389, LOC4334546, LOC4335111, LOC4337776, LOC4339981, LOC4340258, LOC4340638, LOC4342990, LOC4344230, LOC4346176, LOC4347791, LOC4348723, LOC4348965, LOC4349656, LOC4349968, LOC4350648, LOC4351098, LOC4351377, LOC4351872, LOC9267485, LOC9269718, LOC9272109, LOC9272231, LOC_Os01g01060, LOC_Os01g03070, LOC_Os01g04730, LOC_Os01g09510, LOC_Os01g10820, LOC_Os01g15010.1, LOC_Os01g19840, LOC_Os01g23620.1, LOC_Os01g24690, LOC_Os01g25610.1, LOC_Os01g47660, LOC_Os01g48770.2, LOC_Os01g49010.1, LOC_Os01g49010.2, LOC_Os01g51020.1, LOC_Os01g52470.1, LOC_Os01g52490, LOC_Os01g53900, LOC_Os01g59730, LOC_Os01g59990, LOC_Os01g61814.1, LOC_Os01g62350, LOC_Os01g64090, LOC_Os01g64820.1, LOC_Os01g70010, LOC_Os01g71270, LOC_Os01g73160, LOC_Os01g73880.1, LOC_Os02g01332, LOC_Os02g02130, LOC_Os02g02990, LOC_Os02g03080, LOC_Os02g04320, LOC_Os02g06700, LOC_Os02g07890, LOC_Os02g13530, LOC_Os02g14059, LOC_Os02g15610, LOC_Os02g18380, LOC_Os02g18550, LOC_Os02g19770, LOC_Os02g21660, LOC_Os02g21900, LOC_Os02g25870, LOC_Os02g27760, LOC_Os02g27769, LOC_Os02g30050, LOC_Os02g30800, LOC_Os02g32030, LOC_Os02g32760, LOC_Os02g33140, LOC_Os02g37862, LOC_Os02g40880, LOC_Os02g47140, LOC_Os02g48660, LOC_Os02g54470, LOC_Os02g54690, LOC_Os02g54700, LOC_Os02g56014, LOC_Os02g56740, LOC_Os02g56960, LOC_Os02g56990, LOC_Os02g57540, LOC_Os03g01900, LOC_Os03g04590, LOC_Os03g04750, LOC_Os03g05980, LOC_Os03g08440, LOC_Os03g14530, LOC_Os03g18510, LOC_Os03g18570, LOC_Os03g18580, LOC_Os03g21470, LOC_Os03g21550, LOC_Os03g21940, LOC_Os03g22180, LOC_Os03g22340, LOC_Os03g26229, LOC_Os03g27260, LOC_Os03g28410.1, LOC_Os03g29460, LOC_Os03g37970, LOC_Os03g38000, LOC_Os03g38260, LOC_Os03g40180, LOC_Os03g44310, LOC_Os03g46490, LOC_Os03g49580, LOC_Os03g53140, LOC_Os03g54860, LOC_Os03g54890, LOC_Os03g56241, LOC_Os03g58050, LOC_Os03g58204, LOC_Os03g58430, LOC_Os03g60400, LOC_Os03g61630, LOC_Os04g02820, LOC_Os04g04020, LOC_Os04g20220, LOC_Os04g27860, LOC_Os04g28180, LOC_Os04g30730, LOC_Os04g30780, LOC_Os04g32710, LOC_Os04g33750, LOC_Os04g39700, LOC_Os04g42270, LOC_Os04g42380, LOC_Os04g43540, LOC_Os04g50990, LOC_Os04g51630, LOC_Os04g52354, LOC_Os04g52361, LOC_Os05g01450, LOC_Os05g02030, LOC_Os05g06310, LOC_Os05g06840, LOC_Os05g16660, LOC_Os05g19370, LOC_Os05g28750, LOC_Os05g29010, LOC_Os05g30530, LOC_Os05g31020, LOC_Os05g37330, LOC_Os05g38520, LOC_Os05g39960, LOC_Os05g40820, LOC_Os05g41110, LOC_Os05g41630, LOC_Os05g46430, LOC_Os05g48220, LOC_Os05g48310, LOC_Os05g49030, LOC_Os05g49150, LOC_Os06g02510, LOC_Os06g07580, LOC_Os06g12090, LOC_Os06g21480, LOC_Os06g23160, LOC_Os06g23440, LOC_Os06g32730, LOC_Os06g35730, LOC_Os06g36160, LOC_Os06g48350, LOC_Os06g48355, LOC_Os06g51530, LOC_Os07g01870, LOC_Os07g03230, LOC_Os07g05580, LOC_Os07g07250, LOC_Os07g07709, LOC_Os07g07719.1, LOC_Os07g07770, LOC_Os07g08330, LOC_Os07g10720, LOC_Os07g12110, LOC_Os07g12250, LOC_Os07g12650, LOC_Os07g14280, LOC_Os07g14750, LOC_Os07g22400, LOC_Os07g26740, LOC_Os07g28710, LOC_Os07g32040, LOC_Os07g33860, LOC_Os07g33880, LOC_Os07g33898, LOC_Os07g33921, LOC_Os07g33979, LOC_Os07g33997, LOC_Os07g36254, LOC_Os07g37770, LOC_Os07g37780, LOC_Os07g39870, LOC_Os07g41750, LOC_Os07g42170, LOC_Os07g42450, LOC_Os07g42950, LOC_Os07g43510, LOC_Os07g46370, LOC_Os07g47710, LOC_Os07g47780, LOC_Os07g48300, LOC_Os07g49220, LOC_Os08g02340, LOC_Os08g03450, LOC_Os08g06040, LOC_Os08g06560.1, LOC_Os08g10608, LOC_Os08g13690, LOC_Os08g15180, LOC_Os08g21660, LOC_Os08g33920, LOC_Os08g36330.1, LOC_Os08g36994, LOC_Os08g39500, LOC_Os08g41300, LOC_Os08g41810, LOC_Os08g44380, LOC_Os08g44480, LOC_Os09g08430, LOC_Os09g15770, LOC_Os09g15775, LOC_Os09g24690, LOC_Os09g28610.1, LOC_Os09g32500, LOC_Os09g32520, LOC_Os09g32532, LOC_Os09g36820, LOC_Os09g39540, LOC_Os10g08930, LOC_Os10g20910, LOC_Os10g25320, LOC_Os10g27190, LOC_Os10g32820, LOC_Os10g32920, LOC_Os10g41390, LOC_Os10g41470, LOC_Os10g41960, LOC_Os11g03430, LOC_Os11g04070, LOC_Os11g05370, LOC_Os11g05562, LOC_Os11g06750, LOC_Os11g24560, LOC_Os11g24610, LOC_Os11g29190, LOC_Os11g29200, LOC_Os11g38949.2, LOC_Os11g38959, LOC_Os11g39300, LOC_Os11g41610, LOC_Os12g03130, LOC_Os12g03880, LOC_Os12g05430, LOC_Os12g07740, LOC_Os12g13950, LOC_Os12g21798, LOC_Os12g24250, LOC_Os12g31380, LOC_Os12g32380, LOC_Os12g37360, LOC_Os12g38000, LOC_Os12g41400, LOC_Os12g42260, MCM2, MCM3, MCM4, MCM5, MCM7, MCM8, ORC1, ORC2, ORC3, ORC4, ORC5, ORC6, Os01g0204000, Os01g0248600, Os01g0678700, Os01g0868300, Os02T0739700, Os02g0146600, Os02g0221300, Os02g0511900, Os02g0511901, Os02g0537500, Os02g0611500, Os02g0805200, Os03T0812000, Os03g0304400, Os04g0112200, Os04g0185100, Os04g0416100, Os04g0499300, Os04g0588200, Os05T0219800, Os05g0143400, Os05g0160800, Os05g0235800, Os05g0358200, Os05g0453900, Os05g0557000, Os06g0520600, Os06g0701100, Os07T0406800, Os07T0669000, Os07g0406800, Os07g0555200, Os08g0117200, Os08g0117300, Os08g0274700, Os08g0466050, Os09g0520100, Os09g0539400, Os10T0489200, Os10g0467600, Os10g0489200, Os10g0489900, Os11T0180600, Os11T0672700, Os11g0128400, Os11g0191300, Os12g0124700, Os12g0158800, Os12g0242900, PCNA, POLA1, POLA2, POLA4, POLD1, POLD2, RBR1, RBR2, REFA1, RFC1, RFC2, RFC3, RFC4, RFC5, RNR, RNRL2, RNRS2, RPA1A, RPA1B, RPA1C, RPA2, RPA2A, RPA2B, RPA2C, RPA3, RPL10A, RPL11, RPL18A, RPL3, RPL30, RPL39B, RPL39C, RPL7A-1, RPL7A-2, RPL9, RPS10-1, RPS10-2, RPS15, RPS16A, RPS19A, RPS20, RPS26, RPS3A, RPS4, RPS7, RPS8, SC34, SG12, SLD5, TIF3K1, TOP3A, dUTPase